DTTP biosynthesis in Ruegeria sp. (strain TM1040) (Silicibacter sp.)

Class: Pyrimidine metabolism

Member: Thymidylate synthase, gene thyA (TM1040_1729), UniProt Q1GFV4, EC 2.1.1.45
  dUMP + (6R)-5,10-methylene-5,6,7,8-tetrahydrofolate = 7,8-dihydrofolate + dTMP [RHEA:12104]
  Location: Cytoplasm
  Function: Catalyzes the reductive methylation of 2'-deoxyuridine-5'-monophosphate (dUMP) to 2'-deoxythymidine-5'-monophosphate (dTMP) while utilizing 5,10-methylenetetrahydrofolate (mTHF) as the methyl donor and reductant in the reaction, yielding dihydrofolate (DHF) as a by-product. This enzymatic reaction provides an intracellular de novo source of dTMP, an essential precursor for DNA biosynthesis.
  Evidence for the pathway: by sequence model
